linalool dehydratase
Rhea reaction RHEA:30711

Enzyme classification: EC 4.2.1.127, linalool dehydratase
Equation: (S)-linalool = beta-myrcene + H2O
Participants:
- (S)-linalool: CHEBI:98; formula C10H18O, charge 0; SMILES C=C[C@@](C)(O)CCC=C(C)C
- beta-myrcene [β-myrcene]: CHEBI:17221; formula C10H16, charge 0; SMILES C=CC(=C)CCC=C(C)C
- H2O [water]: CHEBI:15377; formula H2O, charge 0; SMILES O
Reaction SMILES (left to right): C=C[C@@](C)(O)CCC=C(C)C>>C=CC(=C)CCC=C(C)C.[H]O[H]
Status: approved, chemically balanced.
Cross-references: MetaCyc RXN-12335; KEGG R09702

Enzymes curated in Swiss-Prot (1 proteins, 1 organisms):
- Castellaniella defragrans (strain DSM 12143 / CCUG 39792 / 65Phen) (Alcaligenes defragrans): ldi, Linalool dehydratase/isomerase (E1XUJ2; experimental; PMID:20663876, PMID:21950166, PMID:27062179, PMID:28068311)

Literature: PMID:25076942, PMID:21950166, PMID:20663876
